Liph (MGI:MGI:2388029)
Organism: Mus musculus
Type: Gene Ontology causal activity model

Other statements:
- Liph (located in extracellular region) [PMID 12213196]